Relations of Homo sapiens TENT2 in PhosphoSitePlus, through Pathway Commons

TENT2 has its phosphorylation controlled by AKT1 [PMID 21712546, 24719451, 27251275, 31057087, 34288801]; PRKACA [PMID 24719451, 27251275, 31057087, 34288801].